Automatic matches of the figure's words to Homo sapiens gene names (unchecked): MYC, BRAF, EGF, PTEN, IFNG, MTOR

Caption: Akt, MAPK, and JAK/STAT pathways collaborate to inhibit the antitumor immune system. Under hy- poxic circumstances caused by Akt signaling, breast cancer cells produce PD-L1 to suppress T-cells. Three major signaling pathways are involved. RTKs stimulate the PI3K/Akt and MAPK pathways, whereas cytokine receptors (CR) are activated by cytokines released into the TME. JAK/STAT signaling is then initiated, recruiting STAT1/3 and other transcription factors to certain gene promoters, including the PD-L1 promoter. Proliferation and metas- tasis are triggered while anti-cancer immunity is deactivated (115)
Paper: Therapeutic innovations in triple negative breast cancer: integrating molecular targeting and monoclonal antibody strategies. Prince Ahad Mir, et al. Front Oncol. 2025;15(NA). PMC12504885, F7
Pathway figure: Akt, MAPK, and JAK/STAT pathways collaborate to inhibit the antitumor immune system
